Schematic working model for presumed mechanisms underlying the effects of Mus81 knockdown on hepatocellular carcinoma (HCC) cells in response to chemotherapeutic drugs
Mus81 knockdown improves chemosensitivity of hepatocellular carcinoma cells by inducing S‐phase arrest and promoting apoptosis through CHK1 pathway. Fan Wu, et al. Cancer Med. 2016 Feb;5(2):370-385. PMC4735774, F9

A schematic working model for presumed mechanisms underlying the effects of Mus81 knockdown on hepatocellular carcinoma (HCC) cells in response to chemotherapeutic drugs.

Automatic matches of the figure's words to Homo sapiens gene names (unchecked): NDUFA13, MUS81, CDC25C, CDC25A, CDK2
